Eef1b2 (MGI:MGI:1929520)
Organism: Mus musculus
Type: Gene Ontology causal activity model

Annotated activities:
- Eef1b2 has protein binding; input Rabl2; occurs in testis [PMID 23055941]
- Eef1b2 has translation elongation factor activity [PMID 11100270]
Other statements:
- Eef1b2 (part of eukaryotic translation elongation factor 1 complex) [PMID 11100270]